Organism: Rattus norvegicus
Source: PhosphoSitePlus regulatory sites

Modified sites with a known effect (1):
- Y221 phosphorylation: GGPEPGPyAQPSVNT | function: molecular association, regulation | protein binding: EGFR (disrupted) | PMID 9642287

Protein: Crk (CRK proto-oncogene, adaptor protein)
Protein type: Adaptor/scaffold; Motility/polarity/chemotaxis; Oncoprotein
UniProt: Q63768
